Curated chemical-gene interactions, Comparative Toxicogenomics Database
Organism: Rattus norvegicus

Interactions in context:
- the compound analog binds to and results in increased activity of AHR protein (PMID 11525907)

Compound: aceanthrylene (MeSH C044587)
